SPG7 (Homo sapiens): relations recorded in Comparative Toxicogenomics Database
This database curates links between chemicals and genes. Its gene-to-gene pairs are inferred by rule, often only because both genes are linked to the same chemical, so the cited papers may not show a direct effect.

SPG7 has its expression controlled by INS [PMID 28628672].
SPG7 has its state changed by CXCL8 [PMID 25435355, 28238931]; HSPA1A [PMID 25435355, 31730894].
SPG7 is affected by 2-methylcholine [PMID 21179406]; 2-palmitoylglycerol [PMID 37199045]; 3-isobutyl-1-methyl-7H-xanthine [PMID 28628672]; 4,4'-sulfonyldiphenol [PMID 28628672]; Arsenic [PMID 25304211]; Copper [PMID 24690739]; Selenium [PMID 19244175]; acrolein [PMID 32699268]; all-trans-retinoic acid [PMID 33167477]; alpha-pinene [PMID 32699268]; atrazine [PMID 22378314]; benzo[a]pyrene [PMID 25435355, 27901495]; bisphenol A [PMID 33376534]; bisphenol F [PMID 28628672]; butanal [PMID 26079696]; cocaine [PMID 18000554]; copper(II) sulfate [PMID 19549813]; cyclosporin A [PMID 25562108]; dexamethasone [PMID 28628672]; disulfiram [PMID 24690739]; doxorubicin [PMID 29803840]; indometacin [PMID 28628672]; ivermectin [PMID 32959892]; lead(0) [PMID 19921347]; methyl methanesulfonate [PMID 23649840].
SPG7 is affected by methylisothiazolinone [PMID 31629900]; nickel sulfate [PMID 22714537]; oxidopamine [PMID 19763263]; ozone [PMID 32699268]; paracetamol [PMID 25704631, 33387578]; perfluorohexanesulfonic acid [PMID 25812627]; perfluorononanoic acid [PMID 25812627]; perfluorooctane-1-sulfonic acid [PMID 25812627]; perfluorooctanoic acid [PMID 25812627]; tunicamycin [PMID 22378314]; valproic acid [PMID 29154799]; volatile organic compound [PMID 32699268]; zinc sulfate [PMID 12756304].